Relations of Homo sapiens ZNF20 in Comparative Toxicogenomics Database, through Pathway Commons
This database curates links between chemicals and genes. Its gene-to-gene pairs are inferred by rule, often only because both genes are linked to the same chemical, so the cited papers may not show a direct effect.

ZNF20 is affected by CGP 52608 [PMID 28238834]; Copper [PMID 24690739]; acrylamide [PMID 32763439]; benzo[a]pyrene [PMID 27901495]; clothianidin [PMID 31626844]; disulfiram [PMID 24690739]; formaldehyde [PMID 20655997]; phenylmercury acetate [PMID 26272509]; resorcinol [PMID 22623647]; sulforaphane [PMID 26833863]; trichostatin A [PMID 24935251, 26272509]; urethane [PMID 28818685]; valproic acid [PMID 26272509, 28001369].
ZNF20 is in a complex with RORA.